Organism: Bacillus subtilis 168
Source: SubtiWiki

Genes in order:
1. ykoS (BSU_13380): unknown
2. ykoT (BSU_13390): unknown

Sigma factor: sigG
Repressed by: spoVT

Operon: ykoS to ykoT operon
